ERCC2
Organism: Homo sapiens

Complexes listed under this subunit:
1. ERCC2 x2, MNAT1 x2 [PDB; PDB:6tun]
2. HT_SC_Cluster180: CIAO1, ERCC2, MMS19 [Compleat]
3. MMS19-XPD complex: ERCC2, MMS19 [CORUM; PMID 28178521]
4. MMXD complex: CIAO1, SLC25A5, ERCC2, MMS19, CIAO2B [CORUM, Compleat; PMID 20797633]
5. CAK-ERCC2 complex: ERCC2, CDK7, CCNH, MNAT1 [CORUM, Compleat; PMID 8692841, 8692842, 7533895]